Relations of Homo sapiens GMFB in Comparative Toxicogenomics Database, through Pathway Commons
This database curates links between chemicals and genes. Its gene-to-gene pairs are inferred by rule, often only because both genes are linked to the same chemical, so the cited papers may not show a direct effect.

GMFB has its state changed by ABCB1 [PMID 25728017, 28903495]; ALAD [PMID 16341691, 19515364, 20510440, 28903495, 30025905, 30081045]; ALDH2 [PMID 28212632, 28903495]; BACH1 [PMID 28903495, 36096218]; GCLM [PMID 25728017, 28903495]; GSTT1 [PMID 25728017, 28903495]; HECTD4 [PMID 28212632, 28903495]; MT2A [PMID 22005883, 28903495]; MYL2 [PMID 28212632, 28903495]; SLC11A2 [PMID 25483413, 28903495]; SLC4A7 [PMID 17687451, 28903495]; STIM1 [PMID 24953315, 28903495]; TRPC1 [PMID 24953315, 28903495]; VDR [PMID 19515364, 20692022, 23433214, 28903495].
GMFB is affected by (-)-demecolcine [PMID 23649840]; 2,3,7,8-tetrachlorodibenzodioxine [PMID 15034205, 17942748, 21632981]; Resveratrol [PMID 23557933]; Vincristine [PMID 23649840]; Zinc deficiency [PMID 18593933]; aflatoxin M1 [PMID 30928695]; atrazine [PMID 22378314]; benzo[a]pyrene [PMID 26238291]; bisphenol A [PMID 31601247, 34186270]; bisphenol F [PMID 34186270]; butan-1-ol [PMID 29432896]; cadmium atom [PMID 35301059]; cisplatin [PMID 27392435]; copper(II) sulfate [PMID 19549813]; cyclosporin A [PMID 25562108]; dicrotophos [PMID 28302478]; doxorubicin [PMID 29803840]; ivermectin [PMID 32959892]; lead(0) [PMID 28903495]; methylmercury chloride [PMID 28001369]; nickel atom [PMID 24768652, 25583101]; ozone [PMID 35430440]; paracetamol [PMID 21420995]; perfluorooctane-1-sulfonic acid [PMID 27153767]; sunitinib [PMID 31533062].
GMFB is affected by temozolomide [PMID 31758290]; valproic acid [PMID 25979313]; vorinostat [PMID 20543569].